iYL1228: Benzoate degradation
Organism: Klebsiella pneumoniae subsp. pneumoniae MGH 78578
8 reactions and 13 genes.

1. Benzoate 1,2-dioxygenase (BZ12DOX), EC 1.14.12.10
   Benzoate + H+ + NADH + O2 => Cis-1,2-Dihydroxycyclohexa-3,5-diene-1-carboxylate + NAD+  (cytosol)
   Genes: KPN_01870 and KPN_01872 and KPN_01871
   Rhea 12635, 12636; KEGG R05621; MetaNetX MNXR96359

2. 1,2-dihydrodihydroxybenzoate dehydrogenase (BZDIOLDH), EC 1.3.1.25
   Cis-1,2-Dihydroxycyclohexa-3,5-diene-1-carboxylate + NAD+ => Catechol + CO2 + NADH  (cytosol)
   Genes: KPN_01869
   Rhea 11560, 11561; KEGG R00813; MetaNetX MNXR96366

3. Catechol 1,2-dioxygenase; (CATDOX), EC 1.13.11.1
   Catechol + O2 => Cis,cis-Muconate + 2 H+  (cytosol)
   Genes: KPN_01873
   Rhea 23855, 23852; KEGG R00817; MetaNetX MNXR96458

4. Muconate cycloisomerase (MUCCYCI), EC 5.5.1.1
   Cis,cis-Muconate + H+ <=> Mucolactone  (cytosol)
   Genes: KPN_01875
   Rhea 10643, 10641; KEGG R03959; MetaNetX MNXR101764

5. Mucolactone isomerase (MUCLI), EC 5.3.3.4
   Mucolactone <=> 5-Oxo-4,5-dihydrofuran-2-acetate  (cytosol)
   Genes: KPN_01874
   Rhea 31123, 31124; KEGG R04260; MetaNetX MNXR101766

6. 3-oxoadipate enol-lactone hydrolase (OXOAEL), EC 3.1.1.24
   5-Oxo-4,5-dihydrofuran-2-acetate + H2O => 3-Oxoadipate + H+  (cytosol)
   Genes: KPN_01542
   Rhea 10184, 10185; KEGG R02991; MetaNetX MNXR102247

7. 3-oxoadipate CoA-transferase (3OADPCOAT), EC 2.8.3.6
   3-Oxoadipate + Succinyl-CoA => 3-Oxoadipyl-CoA + Succinate  (cytosol)
   Genes: KPN_01538 and KPN_01539
   Rhea 12048, 12051; KEGG R02990; MetaNetX MNXR94940

8. 3-oxoadipyl-CoA thiolase (3OXCOAT), EC 2.3.1.16, 2.3.1.174
   CoA + 3-Oxoadipyl-CoA => Acetyl-CoA + Succinyl-CoA  (cytosol)
   Genes: yqeF or KPN_01540 or KPN_02055
   Rhea 19482, 19483; KEGG R00829; MetaNetX MNXR94967

Genes: yqeF, KPN_01540, KPN_02055, KPN_01538, KPN_01539, KPN_01869, KPN_01873, KPN_01870, KPN_01872, KPN_01871, KPN_01875, KPN_01874, KPN_01542